arsenate detoxification II (glutaredoxin)

1 reaction in ModelSEED biochemistry, ordered through shared intermediates.

1. glutharedoxin:arsenate oxidoreductase (rxn25858): H+ + Arsenate + Red-Glutaredoxins <=> H2O + Arsenite + Ox-Glutaredoxins. EC 1.20.4.1

Classes: Arsenate Detoxification; Detoxification

Contained in: arsenate detoxification I (glutaredoxin)